4-NO-2,6-dinitrotoluene (cpd22687) in ModelSEED biochemistry

formula C7H5N3O5, charge 0, mass 211.0; SMILES Cc1c([N+](=O)[O-])cc(N=O)cc1[N+](=O)[O-]; InChIKey CNEZUBNNRCSZMT-UHFFFAOYSA-N

Synonyms: 4-nitroso-2,6-dinitrotoluene

MetaCyc CPD-10453

Formed in:
- 2 H+ + Trinitrotoluene => H2O + 4-NO-2,6-dinitrotoluene (rxn25805)
- Trinitrotoluene + Donor-H2 <=> H2O + Acceptor + 4-NO-2,6-dinitrotoluene (rxn43943)
- NADP + 4-Hydroxylamino-2,6-dinitrotoluene <=> NADPH + H+ + 4-NO-2,6-dinitrotoluene (rxn57952)
- NADPH + H+ + Trinitrotoluene => H2O + NADP + 4-NO-2,6-dinitrotoluene (rxn60475)
Consumed in:
- 2 H+ + 4-NO-2,6-dinitrotoluene <=> 4-Hydroxylamino-2,6-dinitrotoluene (rxn25806)
- 4-NO-2,6-dinitrotoluene + Donor-H2 <=> 4-Hydroxylamino-2,6-dinitrotoluene + Acceptor (rxn48355)